Pyrimidine metabolism in Acinetobacter baumannii AB5075
Subsystem of Curated model of A. baumannii AB5075 (BioModels MODEL2406250009), a genome-scale metabolic model of Acinetobacter baumannii AB5075. It holds 45 reactions and 34 genes.
The model assigns no subsystems; reactions are grouped by the KEGG pathway of their KEGG reaction, so a group may be only a fragment of its pathway.

- 3-Aminoacrylate + H+ + H2O -> Malonate semialdehyde + Ammonium in the cytosol. 3-aminoacrylate hydrolase (EC 3.5.1.-), encoded by ABUW_2914.
- H+ + Malonate semialdehyde + NADPH -> 3-Hydroxypropanoate + NADP+ in the cytosol. Malonic semialdehyde reductase (EC 1.1.1.298, 1.1.1.-), encoded by ABUW_1038.
- 2 ATP + L-Glutamine + H2O + Bicarbonate -> 2 ADP + Carbamoyl phosphate + L-Glutamate + 2 H+ + Phosphate in the cytosol. Carbamoyl-phosphate synthase (glutamine-hydrolysing) (EC 6.3.5.5), encoded by ABUW_0894 or ABUW_0893 or (ABUW_0893 and ABUW_0894).
- L-Aspartate + Carbamoyl phosphate -> N-Carbamoyl-L-aspartate + H+ + Phosphate in the cytosol. Aspartate carbamoyltransferase (EC 2.1.3.2), encoded by ABUW_2732.
- (S)-Dihydroorotate + H2O <-> N-Carbamoyl-L-aspartate + H+ in the cytosol. Dihydroorotase (EC 3.5.2.3), encoded by ABUW_2731 or ABUW_2825.
- Cytosine + H+ + H2O -> Ammonium + Uracil in the cytosol. Cytosine deaminase (EC 3.5.4.1), encoded by ABUW_2245.
- Phosphate + Uridine <-> Alpha-D-Ribose 1-phosphate + Uracil in the cytosol. Pyrimidine-nucleoside phosphorylase (uracil) (EC 2.4.2.3, 2.4.2.2), no gene assigned.
- 5-Phospho-alpha-D-ribose 1-diphosphate + Uracil -> Diphosphate + UMP in the cytosol. Uracil phosphoribosyltransferase (EC 2.4.2.9), encoded by ABUW_3164.
- H2O + UMP -> Phosphate + Uridine in the cytosol. 5'-nucleotidase (UMP) (EC 3.1.3.5), encoded by ABUW_1130.
- ATP + UMP <-> ADP + UDP in the cytosol. UMP kinase (EC 2.7.4.4, 2.7.4.14, 2.7.4.22), encoded by ABUW_1735 or ABUW_2243.
- ATP + CMP <-> ADP + CDP in the cytosol. Cytidylate kinase (CMP) (EC 2.7.4.25, 2.7.4.14), encoded by ABUW_2243.
- ATP + CDP <-> ADP + CTP in the cytosol. Nucleoside-diphosphate kinase (ATP:CDP) (EC 2.7.4.6), encoded by ABUW_2873 or ABUW_3381.
- CTP + H+ + H2O -> Ammonium + UTP in the cytosol. DCTP deaminase (EC 3.5.4.13), encoded by ABUW_3142.
- ATP + L-Glutamine + H2O + UTP -> ADP + CTP + L-Glutamate + 2 H+ + Phosphate in the cytosol. CTP synthase (glutamine) (EC 6.3.4.2), encoded by ABUW_1825.
- CTP + H2O -> CDP + H+ + Phosphate in the cytosol. Nucleoside-triphosphatase (CTP) (EC 3.6.1.5, 3.6.1.15), encoded by ABUW_3368.
- CDP + Reduced thioredoxin -> DCDP + H2O + Oxidized thioredoxin in the cytosol. Ribonucleoside-diphosphate reductase (CDP) (EC 1.17.4.1), encoded by ABUW_3276 or ABUW_0517 or (ABUW_3183 and ABUW_3185).
- ATP + DCMP <-> ADP + DCDP in the cytosol. Cytidylate kinase (dCMP) (EC 2.7.4.25, 2.7.4.13, 2.7.4.14), encoded by ABUW_2243.
- ATP + DCDP <-> ADP + DCTP in the cytosol. Nucleoside-diphosphate kinase (ATP:dCDP) (EC 2.7.4.6), encoded by ABUW_2873 or ABUW_3381.
- DCTP + H+ + H2O -> DUTP + Ammonium in the cytosol. DCTP deaminase (EC 3.5.4.13), encoded by ABUW_3142.
- DUTP + H2O -> DUMP + H+ + Diphosphate in the cytosol. DUTP diphosphatase (EC 3.6.1.23, 3.6.1.-, 3.6.1.9), encoded by ABUW_3042 or ABUW_3300.
- DUMP + 5,10-Methylenetetrahydrofolate -> 7,8-Dihydrofolate + DTMP in the cytosol. Thymidylate synthase (EC 2.1.1.45), encoded by ABUW_0662 or ABUW_3420.
- ATP + DTMP <-> ADP + DTDP in the cytosol. DTMP kinase (EC 2.7.4.9, 2.7.4.12, 2.7.4.13), encoded by ABUW_1024.
- ATP + DTDP <-> ADP + DTTP in the cytosol. Nucleoside-diphosphate kinase (ATP:dTDP) (EC 2.7.4.6), encoded by ABUW_2873 or ABUW_3381.
- DTMP + H2O -> Phosphate + Thymidine in the cytosol. 5'-nucleotidase (dTMP) (EC 3.1.3.89, 3.1.3.35, 3.1.3.5), encoded by ABUW_1130.
- ATP + Thymidine -> ADP + DTMP + H+ in the cytosol. Thymidine kinase (ATP:thymidine) (EC 2.7.1.21, 2.7.1.145), no gene assigned.
- ATP + DUMP <-> ADP + DUDP in the cytosol. Uridylate kinase (dUMP) (EC 2.7.4.9, 2.7.4.13, 2.7.4.4), encoded by ABUW_1024 or ABUW_1735.
- ATP + DUDP <-> ADP + DUTP in the cytosol. Nucleoside-diphosphate kinase (ATP:dUDP) (EC 2.7.4.6), encoded by ABUW_2873 or ABUW_3381.
- DCTP + H2O -> DCMP + H+ + Diphosphate in the cytosol. Nucleoside triphosphate pyrophosphorylase (dctp) (EC 3.6.1.65, 3.6.1.12, 3.6.1.9), encoded by ABUW_3300.
- DCMP + H2O -> Deoxycytidine + Phosphate in the cytosol. 5'-nucleotidase (dCMP) (EC 3.1.3.89, 3.1.3.5), encoded by ABUW_1130.
- ATP + Deoxycytidine -> ADP + DCMP + H+ in the cytosol. Deoxycytidine kinase (EC 2.7.1.145, 2.7.1.213, 2.7.1.74), no gene assigned.
- H+ + NADPH + Oxidized thioredoxin -> NADP+ + Reduced thioredoxin in the cytosol. Thioredoxin reductase (NADPH) (EC 1.8.1.9, 1.6.4.5), encoded by (ABUW_3054 and ABUW_3276) or ABUW_3054 or ABUW_2723 or ABUW_0517 or ABUW_2365 or ABUW_2757 or (ABUW_0517 and ABUW_3054) or (ABUW_3276 and ABUW_3672).
- Reduced thioredoxin + UDP -> DUDP + H2O + Oxidized thioredoxin in the cytosol. Ribonucleoside-diphosphate reductase (UDP) (EC 1.17.4.1), encoded by ABUW_3276 or ABUW_0517 or (ABUW_3183 and ABUW_3185).
- CTP + H2O -> CMP + H+ + Diphosphate in the cytosol. Nucleoside triphosphate pyrophosphorylase (ctp) (EC 3.6.1.8, 3.6.1.65, 3.6.1.9), encoded by ABUW_3300.
- ATP + UDP <-> ADP + UTP in the cytosol. Nucleoside-diphosphate kinase (ATP:UDP) (EC 2.7.4.6), encoded by ABUW_2873 or ABUW_3381.
- H2O + UTP -> H+ + Diphosphate + UMP in the cytosol. Nucleoside triphosphate pyrophosphorylase (utp) (EC 3.6.1.8, 3.6.1.9), encoded by ABUW_3300.
- H+ + H2O + 5-Methylcytosine <-> Ammonium + Thymine in the cytosol. 5-Methylcytosine aminohydrolase (EC 3.5.4.1), encoded by ABUW_2245.
- H2O + UMP -> Phosphate + Uridine in the periplasm. 5'-nucleotidase (UMP) (EC 3.1.3.5), encoded by ABUW_2073.
- DCMP + H2O -> Deoxycytidine + Phosphate in the periplasm. 5'-nucleotidase (dCMP) (EC 3.1.3.89, 3.1.3.5), encoded by ABUW_2073.
- CMP + H2O -> Cytidine + Phosphate in the cytosol. 5'-nucleotidase (CMP) (EC 3.1.3.91, 3.1.3.5), encoded by ABUW_1130.
- ATP + Cytidine -> ADP + CMP + H+ in the cytosol. ATP:cytidine 5'-phosphotransferase (EC 2.7.1.48, 2.7.1.213), no gene assigned.
- CMP + H2O -> Cytidine + Phosphate in the periplasm. 5'-nucleotidase (CMP) (EC 3.1.3.91, 3.1.3.5), encoded by ABUW_2073.
- DTMP + H2O -> Phosphate + Thymidine in the periplasm. 5'-nucleotidase (dTMP) (EC 3.1.3.89, 3.1.3.35, 3.1.3.5), encoded by ABUW_2073.
- H+ + Orotidine 5'-phosphate -> CO2 + UMP in the cytosol. Orotidine-5'-phosphate decarboxylase (EC 4.1.1.23), encoded by ABUW_2239.
- Orotidine 5'-phosphate + Diphosphate <-> Orotate + 5-Phospho-alpha-D-ribose 1-diphosphate in the cytosol. Orotate phosphoribosyltransferase (EC 2.4.2.10), encoded by ABUW_0142.
- H2O + Ureidoacrylate peracid -> Carbamate + H+ + Peroxyaminoacrylate in the cytosol. Peroxyureidoacrylate hydrolase (EC 3.5.1.110), no gene assigned.